MNXR200553: reaction in the MetaNetX namespace

Reaction: a nucleotide sugar [side 1] = a nucleotide sugar [side 2]
Mass and charge balanced. Transport between compartments.
Compounds:
- a nucleotide sugar (MNXM1136490; metacycM:NUCLEOTIDE-SUGARS)

The same reaction in each source database:
- MetaCyc RXN0-7201: a nucleotide sugar [inside] <=> a nucleotide sugar [outside]
